Regulator: ZNT1-ZNT3 proton-coupled zinc antiporter complex
Type: complex
Organism: Homo sapiens
Identifier: SIGNOR-C685
Members: SLC30A3, SLC30A1

Targets:
1. ZNT1-ZNT3 proton-coupled zinc antiporter complex (complex) up-regulates the quantity of zinc(2+) (chemical) by relocalization (indirect). PMID 29048339